# SNAPC
Type: complex
Organism: Homo sapiens
Identifier: SIGNOR-C565
Members: SNAPC1, SNAPC3, SNAPC5, SNAPC4, SNAPC2

Curated causal relations that act on it:
- SNAPC1 (snRNA-activating protein complex subunit 1) is a component of SNAPC (complex).
  Evidence (PMID 11056176): In the case of the human RNA polymerase II and III small nuclear RNA (snRNA) genes, whose core promoters consist of a proximal sequence element (PSE) and a PSE combined with a TATA box, respectively, the same multisubunit complex is involved in the establishment of RNA polymerase II and III initiation complexes. This factor, the snRNA-activating protein complex or SNAP(c), binds to the PSE of both types of promoters and contains five types of subunits, SNAP190, SNAP50, SNAP45, SNAP43, and SNAP19. SNAP(c) binds cooperatively with both Oct-1, an activator of snRNA promoters, and in the RNA polymerase III snRNA promoters, with TATA-binding protein, which binds to the TATA box located downstream of the PSE.
- SNAPC2 (snRNA-activating protein complex subunit 2) is a component of SNAPC (complex).
  Evidence (PMID 11056176): In the case of the human RNA polymerase II and III small nuclear RNA (snRNA) genes, whose core promoters consist of a proximal sequence element (PSE) and a PSE combined with a TATA box, respectively, the same multisubunit complex is involved in the establishment of RNA polymerase II and III initiation complexes. This factor, the snRNA-activating protein complex or SNAP(c), binds to the PSE of both types of promoters and contains five types of subunits, SNAP190, SNAP50, SNAP45, SNAP43, and SNAP19. SNAP(c) binds cooperatively with both Oct-1, an activator of snRNA promoters, and in the RNA polymerase III snRNA promoters, with TATA-binding protein, which binds to the TATA box located downstream of the PSE.
- SNAPC3 (snRNA-activating protein complex subunit 3) is a component of SNAPC (complex).
  Evidence (PMID 11056176): In the case of the human RNA polymerase II and III small nuclear RNA (snRNA) genes, whose core promoters consist of a proximal sequence element (PSE) and a PSE combined with a TATA box, respectively, the same multisubunit complex is involved in the establishment of RNA polymerase II and III initiation complexes. This factor, the snRNA-activating protein complex or SNAP(c), binds to the PSE of both types of promoters and contains five types of subunits, SNAP190, SNAP50, SNAP45, SNAP43, and SNAP19. SNAP(c) binds cooperatively with both Oct-1, an activator of snRNA promoters, and in the RNA polymerase III snRNA promoters, with TATA-binding protein, which binds to the TATA box located downstream of the PSE.
- SNAPC4 (snRNA-activating protein complex subunit 4) is a component of SNAPC (complex) at CPX-8637.
  Evidence (PMID 11056176): In the case of the human RNA polymerase II and III small nuclear RNA (snRNA) genes, whose core promoters consist of a proximal sequence element (PSE) and a PSE combined with a TATA box, respectively, the same multisubunit complex is involved in the establishment of RNA polymerase II and III initiation complexes. This factor, the snRNA-activating protein complex or SNAP(c), binds to the PSE of both types of promoters and contains five types of subunits, SNAP190, SNAP50, SNAP45, SNAP43, and SNAP19. SNAP(c) binds cooperatively with both Oct-1, an activator of snRNA promoters, and in the RNA polymerase III snRNA promoters, with TATA-binding protein, which binds to the TATA box located downstream of the PSE.
- SNAPC5 (snRNA-activating protein complex subunit 5) is a component of SNAPC (complex).
  Evidence (PMID 11056176): In the case of the human RNA polymerase II and III small nuclear RNA (snRNA) genes, whose core promoters consist of a proximal sequence element (PSE) and a PSE combined with a TATA box, respectively, the same multisubunit complex is involved in the establishment of RNA polymerase II and III initiation complexes. This factor, the snRNA-activating protein complex or SNAP(c), binds to the PSE of both types of promoters and contains five types of subunits, SNAP190, SNAP50, SNAP45, SNAP43, and SNAP19. SNAP(c) binds cooperatively with both Oct-1, an activator of snRNA promoters, and in the RNA polymerase III snRNA promoters, with TATA-binding protein, which binds to the TATA box located downstream of the PSE.